MNXR153490: reaction in the MetaNetX namespace

Reaction: FADH2 (MNXM1105762) + Menaquinone 6 (MNXM727390) = FAD (MNXM1364149) + menaquinol-6 (MNXM7517)
Not balanced or not checked.

The same reaction in each source database:
- BiGG FADOX: Flavin adenine dinucleotide oxidized + Menaquinol 6 = Flavin adenine dinucleotide reduced + Menaquinone 6
